CDC13 (SGD:S000002379)
GO-CAM causal activity model. Organism: Saccharomyces cerevisiae S288C.

Annotated activities:
- CDC13 acts in telomere capping [mutant phenotype: PMID 7565765]
- CDC13 acts in positive regulation of double-strand break repair via nonhomologous end joining [mutant phenotype: PMID 40675158]
- CDC13 acts in ribonucleoprotein complex localization (happens during mitotic S phase; input telomerase holoenzyme complex) [mutant phenotype: PMID 25387524]
- CDC13 acts in telomere maintenance via telomerase [mutant phenotype: PMID 8978029]
- CDC13 acts in telomere maintenance [mutant phenotype: PMID 11390652]
- CDC13 acts in regulation of telomere maintenance via telomerase [direct assay: PMID 27659693]
- CDC13 has single-stranded telomeric DNA binding; causally upstream of or within obsolete negative regulation of DNA duplex unwinding [direct assay, mutant phenotype: PMID 17166094, PMID 38613387, PMID 8824190, PMID 8943008]
- CDC13 has telomerase inhibitor activity [direct assay: PMID 19043074]
- CDC13 has translation elongation factor binding [direct assay: PMID 31006804]
Other statements:
- CDC13 (located in chromosome, telomeric region) [direct assay: PMID 9710643]
- CDC13 (part of CST complex) [physical interaction: PMID 11230140]